Reaction class: O1a-O2a:*-C1a:C8y-C8y; O1a-O2a:*-C1a:C8y-C8y
KEGG reaction class RC01558 (atom-type changes at the reaction centre, the different atoms and the matched atoms)

Substrate-product pairs
Resveratrol / Pterostilbene
Tricetin / Tricin
Delphinidin 3-O-glucoside / Malvidin 3-O-glucoside
Delphinidin-3-(p-coumaroyl)-rutinoside-5-glucoside / Malvidin-3-(p-coumaroyl)-rutinoside-5-glucoside

Reactions
Delphinidin 3-O-glucoside <=> Malvidin 3-O-glucoside (R06550)
Delphinidin-3-(p-coumaroyl)-rutinoside-5-glucoside <=> Malvidin-3-(p-coumaroyl)-rutinoside-5-glucoside (R07907)
2 S-Adenosyl-L-methionine + Tricetin <=> 2 S-Adenosyl-L-homocysteine + Tricin (R09611)
2 S-Adenosyl-L-methionine + Resveratrol <=> 2 S-Adenosyl-L-homocysteine + Pterostilbene (R09872)

Pathways
Anthocyanin biosynthesis (rn00942)
Stilbenoid, diarylheptanoid and gingerol biosynthesis (rn00945)
Biosynthesis of secondary metabolites (rn01110)

Orthologs
trans-resveratrol di-O-methyltransferase [EC:2.1.1.240] (K16040)
